N(7)-methylguanine-tRNA biosynthesis in Bacillus cereus (strain B4264)

Class: tRNA modification

Member: tRNA (guanine-N(7)-)-methyltransferase, gene trmB (BCB4264_A4811), UniProt B7H758, EC 2.1.1.33
  guanosine(46) in tRNA + S-adenosyl-L-methionine = N(7)-methylguanosine(46) in tRNA + S-adenosyl-L-homocysteine [RHEA:42708]
  Function: Catalyzes the formation of N(7)-methylguanine at position 46 (m7G46) in tRNA.
  Evidence for the pathway: by sequence model
